A drug group

[Class]
Metabolizing enzyme substrate
DG02924  UGT substrate

This drug group is UGT1A7 substrate.
KEGG drug group DG03185

[Members]
D10915  Cannabidiol (USAN/INN)  <US>
Olodaterol
D10145  Olodaterol (USAN/INN)
D10020  Olodaterol hydrochloride (JAN/USAN)  <US>
